A KEGG ortholog group

## Pathways
- Cytokine-cytokine receptor interaction (map04060)
- Viral protein interaction with cytokine and cytokine receptor (map04061)
- Chemokine signaling pathway (map04062)

## Functional classification
- KEGG Orthology (KO) > Brite Hierarchies > Protein families: signaling and cellular processes > Cytokines and neuropeptides
- Cytokines and neuropeptides > Cytokines > Chemokines

Name of this ortholog: C-C motif chemokine 9
KEGG ortholog K22671
Symbol: CCL9

## Genes in model organisms
- Mus musculus (house mouse): Ccl9
- Rattus norvegicus (rat): Ccl9

## References
- Youn BS et al. A novel chemokine, macrophage inflammatory protein-related protein-2, inhibits colony formation of bone marrow myeloid progenitors. J Immunol 155:2661-7 (1995) PMID:7650394
